Relations of Homo sapiens CEP68 in PhosphoSitePlus, through Pathway Commons

CEP68 has its phosphorylation controlled by PLK1 [PMID 25503564].